Organism: Homo sapiens (Human)

Sub-pathway: thiamine diphosphate from thiamine
Step 1 of 1: Thiamine pyrophosphokinase 1, gene TPK1, UniProt Q9H3S4, EC 2.7.6.-
  thiamine + UTP => thiamine diphosphate + UMP + H(+) [RHEA:79423] PMID:38547260
  Function: Catalyzes the phosphorylation of thiamine to thiamine pyrophosphate (TPP) utilizing UTP and therefore links the biosynthesis of TPP to pyrimidines metabolism (PubMed:38547260). By producing thiamine pyrophosphate, a cofactor of the mitochondrial pyruvate dehydrogenase indirectly regulates pyruvate oxidation and lipogenesis (PubMed:38547260). Although it can also catalyze thiamine phosphorylation using ATP and CTP in vitro, it does so with significantly lower efficiency and without physiological relevance evidence (PubMed:11342111, PubMed:38547260).
  Evidence for the pathway: experimental (PMID:38547260)

Pathway: thiamine diphosphate biosynthesis (cofactor biosynthesis) in Homo sapiens (Human).
